BCR-ABL protein–protein interaction (PPI) network and pathway enrichment
Computational Insights into the Polypharmacological Landscape of BCR-ABL Inhibitors: Emphasis on Imatinib and Nilotinib. Rima Hajjo, et al. Pharmaceuticals (Basel). 2025 Jul;18(7). PMC12300064, F5

BCR-ABL protein–protein interaction (PPI) network and pathway enrichment. The network was generated using BCR-ABL as the input. Nodes represent proteins directly interacting with BCR-ABL, and edges indicate known or predicted protein–protein associations. Node segments are color-coded based on the top 10 enriched KEGG pathways identified through over-representation analysis in Cytoscape. White colors indicate that the corresponding pathways are not enriched in that node. A totally grey node indicate that this node was not enriched in any of the top pathways shown in this figure

Text mining of the figure suggests these Homo sapiens genes: BCR, CRKL, RIN1, CBL, CRK, GRB2, ABI1, STAT5B, ATM, SHC1
